Signed pathway graph from BioCarta. Organism: Homo sapiens.

- BMP/BMPR-II/ALK3 is a complex of BMP, BMPR-II/ALK3
- BMP/BMPR-II/ALK3 activates or gives rise to (+) ATF-2/CSX/GATA4
- CHRD activates or gives rise to (+) CHRD
- CHRD inhibits (-) ATF-2/CSX/GATA4
- MAP3K7 activates or gives rise to (+) ATF-2/CSX/GATA4
- NOG activates or gives rise to (+) NOG
- NOG inhibits (-) ATF-2/CSX/GATA4
- SMAD6 activates or gives rise to (+) SMAD
- SMAD activates or gives rise to (+) ATF-2/CSX/GATA4
- ATF-2/CSX/GATA4 activates or gives rise to (+) ATF-2/CSX/GATA4
- CSX/GATA4 is a complex of ATF-2/CSX/GATA4
- CSX/GATA4 activates transcription of (+) MYL2; MEF2C
- MEF2C promotes (+) cell differentiation (process)
- MYL2 promotes (+) cell differentiation (process)
- ATF2 is released or formed from ATF-2/CSX/GATA4
- ATF2 activates transcription of (+) NPPA; NPPB; RFC1
- RFC1 promotes (+) cell differentiation (process)
- NPPB promotes (+) cell differentiation (process)
- NPPA promotes (+) cell differentiation (process)
- TGF-beta activates or gives rise to (+) TGF-beta
- TGF-beta/TGF-beta-R1/TGF-beta-R2 is a complex of TGF-beta, TGFBR2, TGFBR1

Genes (13): ATF2, CHRD, GATA4, MAP3K7, MEF2C, MYL2, NOG, NPPA, NPPB, RFC1, SMAD6, TGFBR1, TGFBR2

Pathway: alk in cardiac myocytes